AATGal transferase
KEGG ortholog K25627
EC: 2.7.8.-

Reactions catalysed:
* UDP-AATGal + di-trans,poly-cis-Undecaprenyl phosphate <=> G13195 + UMP (R12816)

Pathways:
* Teichoic acid biosynthesis (map00552)

Functional classification:
* KEGG Orthology (KO) > Brite Hierarchies > Protein families: metabolism > Glycosyltransferases
* Glycosyltransferases > Polysaccharide > Bacterial polysaccharide (excluding LPS)
* Glycosyltransferase reactions [br08203.html] > Other reactions

Cross-references:
* COG: COG2148

References:
* Denapaite D et al. Biosynthesis of teichoic acids in Streptococcus pneumoniae and closely related species: lessons from genomes. Microb Drug Resist 18:344-58 (2012) doi:10.1089/mdr.2012.0026
